Pathway: NAD(+) biosynthesis
Organism: Escherichia coli (strain ATCC 8739 / DSM 1576 / NBRC 3972 / NCIMB 8545 / WDCM 00012 / Crooks)

Class: Cofactor biosynthesis

Sub-pathway: deamido-NAD(+) from nicotinate D-ribonucleotide
Step 1 of 1: Probable nicotinate-nucleotide adenylyltransferase, gene nadD (EcolC_3006), UniProt B1IYG9, EC 2.7.7.18
  nicotinate beta-D-ribonucleotide + ATP + H(+) = deamido-NAD(+) + diphosphate [RHEA:22860]
  Function: Catalyzes the reversible adenylation of nicotinate mononucleotide (NaMN) to nicotinic acid adenine dinucleotide (NaAD).
  Evidence for the pathway: by sequence model

Sub-pathway: NAD(+) from deamido-NAD(+) (ammonia route)
Step 1 of 1: NH(3)-dependent NAD(+) synthetase, gene nadE (EcolC_1892), UniProt B1IPJ0, EC 6.3.1.5
  deamido-NAD(+) + NH4(+) + ATP = AMP + diphosphate + NAD(+) + H(+) [RHEA:21188]
  Evidence for the pathway: by sequence model

Sub-pathway: quinolinate from iminoaspartate
Step 1 of 1: Quinolinate synthase, gene nadA (EcolC_2912), UniProt B1IXY6, EC 2.5.1.72
  iminosuccinate + dihydroxyacetone phosphate => quinolinate + phosphate + 2 H2O + H(+) [RHEA:25888]
  Cofactors: [4Fe-4S] cluster
  Location: Cytoplasm
  Evidence for the pathway: by sequence model
